Pathway figure: Ascorbate Is a Primary Antioxidant in Mammals
Paper: Ascorbate Is a Primary Antioxidant in Mammals. Junichi Fujii, et al. Molecules. 2022 Oct;27(19):6187. PMC9572970, F5

Caption: Metabolic pathways for the synthesis of Asc from Glc along with related pathways. Structures of Glc, Asc, and intermediate compounds in the last three processes of the Asc-synthesizing pathway are shown. Dotted lines indicate alternate carbon flows from Glc that may proceed coordinately with Asc synthesis. Three enzymes, AKR1, RGN, and GULO, that are involved in the last three steps of the Asc-synthesizing pathway, are depicted. Mutations in the GULO gene during evolution have rendered some animals incapable of synthesizing Asc.
